Ortholog: Ly-6/uPAR domain-containing protein 6B
KEGG ortholog K25368
Symbol: LYPD6B

## Pathways
* Neuroactive ligand-receptor interaction (map04080)

## Genes in model organisms
* Homo sapiens (human): LYPD6B
* Mus musculus (house mouse): Lypd6b
* Rattus norvegicus (rat): Lypd6b
* Danio rerio (zebrafish): lypd6b

## Cross-references
* GO: 0030548
* TC: 8.A.31.1.2

## References
* Ochoa V et al. The prototoxin LYPD6B modulates heteromeric alpha3beta4-containing nicotinic acetylcholine receptors, but not alpha7 homomers. FASEB J 30:1109-19 (2016) PMID:26586467
